EC 7.1.1.3: ubiquinol oxidase (H(+)-transporting)

Other names: cytochrome bb3 oxidase; cytochrome bo3 oxidase; cytochrome bo oxidase
Class: Translocases (EC 7.-.-.-) > Catalysing the translocation of hydrons (EC 7.1.-.-) > Hydron translocation or charge separation linked to oxidoreductase reactions (EC 7.1.1.-)
Reaction catalysed:
- 2 a ubiquinol + O2 + n H(+)(in) = 2 a ubiquinone + 2 H2O + n H(+)(out)
Rhea reactions: 2 a ubiquinol + O2 + n H(+)(in) = 2 a ubiquinone + 2 H2O + n H(+)(out) (RHEA:30251)
Comments:
- Contains a dinuclear center comprising heme and copper.
- This terminal oxidase enzyme generates proton motive force by two mechanisms: (1) transmembrane charge separation resulting from utilizing protons and electrons originating from opposite sides of the membrane to generate water, and (2) active pumping of protons across the membrane.
- The bioenergetic efficiency (the number of charges driven across the membrane per electron used to reduce oxygen to water) of enzymes that have been characterized so far is 2. cf. EC 7.1.1.7.
- Formerly EC 1.10.3.10.
Cofactors recorded on its proteins: Cu(2+) (8), heme b (8), Fe(II)-heme o (8), heme (2)
Pathways recorded on its proteins:
- Energy metabolism; oxidative phosphorylation (2)

Swiss-Prot proteins (10 in 8 organisms):
- Buchnera aphidicola subsp. Acyrthosiphon pisum (strain APS) (Acyrthosiphon pisum symbiotic bacterium): cyoB (P57543)
- Buchnera aphidicola subsp. Baizongia pistaciae (strain Bp): cyoB (Q89AA4)
- Buchnera aphidicola subsp. Schizaphis graminum (strain Sg): cyoB (Q8K994)
- Escherichia coli (strain K12): appB (P26458), appC (P26459), cyoB (P0ABI8)
- Escherichia coli O157:H7: cyoB (P0ABJ0)
- Escherichia coli O6:H1 (strain CFT073 / ATCC 700928 / UPEC): cyoB (P0ABI9)
- Pseudomonas aeruginosa (strain ATCC 15692 / DSM 22644 / CIP 104116 / JCM 14847 / LMG 12228 / 1C / PRS 101 / PAO1): cyoB (Q9I426)
- Pseudomonas putida (Arthrobacter siderocapsulatus): cyoB (Q9WWR2)
